Curated chemical-gene interactions, Comparative Toxicogenomics Database
Organism: Rattus norvegicus

The compound results in increased expression of mRNA:
- Bcat1, Lmcd1, Rnd1, Tgfb2 (PMID 23558518)
- Havcr1, Krt14 (PMID 23142791)

Compound: Phenylbutazone (MeSH D010653)
